Reaction: 1-Fluoro-alpha-D-glucosyl fluoride <-> F- + 1-Fluoro-1,5-anhydro-D-fructose (SABIO-RK)
MetaNetX Reaction: MNXR133526

Gracilariopsis sp.: exo-(1->4)-alpha-D-glucan lyase (EC 4.2.2.13). Source: Detailed dissection of a new mechanism for glycoside cleavage: alpha-1,4-glucan lyase (PMID 14596624).
  1-Fluoro-alpha-D-glucosyl fluoride => 1-Fluoro-1,5-anhydro-D-fructose + F-
  values for wildtype, pH 6.0, 30.0 °C: kcat/Km(1-Fluoro-alpha-D-glucosyl fluoride) 13.8 M^-1 s^-1